MNXR103478: RE0912

Reaction: adenosine 3',5'-bisphosphate (MNXM1103458) + H(+) (MNXM1) + 3,3'-diiodo-L-thyronine sulfate (MNXM3164) = 3'-phosphoadenylyl sulfate (MNXM1104555) + 3,3'-diiodo-L-thyronine (MNXM732211)
Mass and charge balanced.
Compounds:
- adenosine 3',5'-bisphosphate (MNXM1103458; chebi:58343), C10H11N5O10P2, charge -4, SMILES NC1=NC=NC2=C1N=CN2[C@@H]1O[C@H](COP(=O)([O-])[O-])[C@@H](OP(=O)([O-])[O-])[C@H]1O
- H(+) (MNXM1; mnx:PROTON), H, charge 1, SMILES [H+]
- 3,3'-diiodo-L-thyronine sulfate (MNXM3164; chebi:176515), C15H12I2NO7S, charge -1, SMILES [NH3+][C@@H](CC1=CC(I)=C(OC2=CC=C(OS(=O)(=O)[O-])C(I)=C2)C=C1)C(=O)[O-]
- 3'-phosphoadenylyl sulfate (MNXM1104555; chebi:58339), C10H11N5O13P2S, charge -4, SMILES NC1=NC=NC2=C1N=CN2[C@@H]1O[C@H](COP(=O)([O-])OS(=O)(=O)[O-])[C@@H](OP(=O)([O-])[O-])[C@H]1O
- 3,3'-diiodo-L-thyronine (MNXM732211; chebi:176514), C15H13I2NO4, charge 0, SMILES [NH3+][C@@H](CC1=CC(I)=C(OC2=CC=C(O)C(I)=C2)C=C1)C(=O)[O-]

The same reaction in each source database:
- BiGG RE0912C (RE0912): H+ + Adenosine 3',5'-bisphosphate + 3,3'-diiodo-L-thyronine 4'-O-sulfate = 3'-Phosphoadenylyl sulfate + 3,3'-diiodo-L-thyronine
- Rhea 67892: 3,3'-diiodo-L-thyronine + 3'-phosphoadenylyl sulfate = 3,3'-diiodo-L-thyronine sulfate + adenosine 3',5'-bisphosphate + H(+)
- VMH RE0912C: Phosphoadenosine phosphosulfate + 3,3-diiodo-L-thyronine => h + adenosine 3,5-bismonophosphate(4-) + 3,3-diiodo-L-thyronine 4-O-sulfate
